3-deoxy-D-manno-octulosonate biosynthesis in Erwinia tasmaniensis (strain DSM 17950 / CFBP 7177 / CIP 109463 / NCPPB 4357 / Et1/99)

Class: Carbohydrate biosynthesis

Sub-pathway: 3-deoxy-D-manno-octulosonate from D-ribulose 5-phosphate
Step 2 of 3: 2-dehydro-3-deoxyphosphooctonate aldolase, gene kdsA (ETA_18750), UniProt B2VEI7, EC 2.5.1.55
  D-arabinose 5-phosphate + phosphoenolpyruvate + H2O = 3-deoxy-alpha-D-manno-2-octulosonate-8-phosphate + phosphate [RHEA:14053]
  Location: Cytoplasm
  Evidence for the pathway: by sequence model
